Proposed schematic mechanism of EBV-associated gastric carcinogenesis via the activation of the PI3K/AKT/mTOR pathway, and its blockade by CMG002
Combination Therapy with a PI3K/mTOR Dual Inhibitor and Chloroquine Enhances Synergistic Apoptotic Cell Death in Epstein–Barr Virus-Infected Gastric Cancer Cells. Mi-Young Kim, et al. Mol Cells. 2019 Jun;42(6):448-459. PMC6602147, F10

Candidate Homo sapiens genes, from OCR of the figure and alias matching: PTEN, MTOR, ELL
